Emindole SB (cpd31168) in ModelSEED biochemistry

formula C28H39NO, charge 0, mass 405.3032; SMILES CC(C)=CCC[C@]1(C)[C@@H](O)CC[C@@]2(C)[C@H]1CC[C@H]1Cc3c([nH]c4ccccc34)[C@@]12C; InChIKey XOLHQUYGSUGTQA-DFGZTGKASA-N

Synonyms: emindole-SB

KEGG C20527; MetaCyc CPD-16738

Formed in:
- 10,11-Epoxy-3-geranylgeranylindole => Emindole SB (rxn40175)
Consumed in:
- NADPH + O2 + H+ + Emindole SB => H2O + NADP + 14,15-Epoxyemindole SB (rxn40174)